EC 2.7.11.20: elongation factor 2 kinase (BRENDA) (part 4 of 4)

Wang, Y.; Huang, G.; Wang, Z.; Qin, H.; Mo, B.; Wang, C. Elongation factor-2 kinase acts downstream of p38 MAPK to regulate proliferation, apoptosis and autophagy in human lung fibroblasts (2018), Exp. Cell Res., 363, 291-298 .
Organisms: Homo sapiens
Natural substrates and products: ATP + [elongation factor 2] -> ADP + [elongation factor 2] phosphate
Inhibitors (-): A-484954
Function: malfunction (inhibition of the enzyme markedly augments cell proliferation and differentiation, suppresses apoptosis and autophagy, and reverses the anti-fibrotic effects of a p38 MAPK inhibitor. Enzyme inhibition induces resistance to apoptosis in MRC-5 cells treated with transforming growth factor beta 1); physiological function (the enzyme acts downstream of p38 MAPK to regulate proliferation, apoptosis and autophagy in human lung fibroblasts. The enzyme might inhibit transforming growth factor beta 1-induced NHLF proliferation and differentiation and activates normal lung fibroblast cell apoptosis and autophagy through p38 MAPK signaling, which might ameliorate lung fibroblast-to-myofibroblast differentiation)
Source tissue: lung fibroblast; MRC-5 cell
Subunits: x * 95000, SDS-PAGE
Names used: eEF2 kinase; eEF2K; elongation factor-2 kinase

Xie, J.; Shen, K.; Lenchine, R.V.; Gethings, L.A.; Trim, P.J.; Snel, M.F.; Zhou, Y.; Kenney, J.W.; Kamei, M.; Kochetkova, M.; Wang, X.; Proud, C.G. Eukaryotic elongation factor 2 kinase upregulates the expression of proteins implicated in cell migration and cancer cell metastasis (2018), Int. J. Cancer, 142, 1865-1877 .
Organisms: Homo sapiens
Protein: EEF2K (O00418)
Natural substrates and products: ATP + [eukaryotic elongation factor 2] -> ADP + [eukaryotic elongation factor 2] phosphate
Inhibitors (-): A-484954; JAN-384; NH125
Function: malfunction (knocking down or inhibiting the enzyme in cancer cells impairs migration and invasion of cancer cells); physiological function (the enzyme controls the translation of mRNAs encoding proteins involving in cell migration)
Source tissue: A-549 cell; breast cancer cell; lung cancer cell; MDA-MB-231 cell
Application: medicine (high levels of enzyme expression are associated with invasive carcinoma and metastatic tumors. Inhibiting the enzyme may help prevent cancer cell mobility and metastasis. The enzyme is a potential therapeutic target for preventing tumor metastasis)
Names used: eEF2 kinase; eEF2K; eukaryotic elongation factor 2 kinase

Zhou, Y.; Li, Y.; Xu, S.; Lu, J.; Zhu, Z.; Chen, S.; Tan, Y.; He, P.; Xu, J.; Proud, C.G.; Xie, J.; Shen, K. Eukaryotic elongation factor 2 kinase promotes angiogenesis in hepatocellular carcinoma via PI3K/Akt and STAT3 (2020), Int. J. Cancer, 146, 1383-1395 .
Organisms: Homo sapiens
Natural substrates and products: ATP + [elongation factor 2] -> ADP + [elongation factor 2] phosphate
Inhibitors (-): A-484954; NH125
Function: malfunction (pharmacological inhibition or knockdown of the enzyme in highly metastatic liver cancer cells inhibits their colony forming and migratory capacities, as well as reducing their invasiveness. Knocking down the enzyme reduces the expression of angiogenesis-related growth factors in liver cancer cells and the expression of growth factor receptors on HUVEC cells, and thus restricts signalling crosstalk that promotes angiogenesis between hepatocellular carcinoma cells and endothelial cells); physiological function (the enzyme contributes to angiogenesis and tumor progression in hepatocellular carcinoma via transcription factors SP1/KLF5-mediated endothelial growth factor expression, as well as the subsequent stimulation of PI3K/Akt and STAT3 signalling)
Source tissue: Hep-G2 cell; hepatoma cell; HUVEC cell; MHCC97-H cell
Subunits: x * 105000, SDS-PAGE
Application: medicine (high expression levels of the enzyme are associated with poor prognosis of hepatocellular carcinoma)
Names used: eEF2K; eukaryotic elongation factor 2 kinase

Tavares, C.D.; Giles, D.H.; Stancu, G.; Chitjian, C.A.; Ferguson, S.B.; Wellmann, R.M.; Kaoud, T.S.; Ghose, R.; Dalby, K.N. Signal integration at elongation factor 2 kinase the roles of calcium, calmodulin, and Ser-500 phosphorylation (2017), J. Biol. Chem., 292, 2032-2045 .
Organisms: Homo sapiens
Protein: EEF2K (O00418)
Natural substrates and products: ATP + [elongation factor 2] -> ADP + [elongation factor 2] phosphate
Metals and ions: Ca2+ (Ca2+ enhances the affinity of calmodulin toward the enzyme, 0.15 mM Ca2+ is used in assay conditions); Mg2+ (10 mM used in assay conditions)
Activators (+): Calmodulin (absolutely necessary for efficient enzyme activity)
Source tissue: HEK-293T cell; MCF-10A cell; MDA-MB-231 cell
Post-translational modification: phosphoprotein (the enzyme autophosphorylates at Thr-348. Phosphorylation of Ser-500 integrates with Ca2+ and calmodulin to regulate the enzyme activity. Phosphorylation of Thr-348 and Ser-500 regulates the Ca2+/calmodulin-dependent activity of the enzyme)
Variants: D284A (catalytically inactive); S500D (the mutation enhances the rate of activation (Thr-348 autophosphorylation) by 6fold and lowers the EC50 for Ca2+/calmpdulin binding to activated enzyme (Thr-348 phosphorylated) by 20fold as compared to the wild type)
Names used: EEF-2K; eukaryotic elongation factor 2 kinase

Piserchio, A.; Will, N.; Giles, D.H.; Hajredini, F.; Dalby, K.N.; Ghose, R. Solution structure of the carboxy-terminal tandem repeat domain of eukaryotic elongation factor 2 kinase and its role in substrate recognition (2019), J. Mol. Biol., 431, 2700-2717 .
Organisms: Homo sapiens
Protein: EEF2K (O00418)
Natural substrates and products: ATP + [eukaryotic elongation factor 2] -> ADP + [eukaryotic elongation factor 2] phosphate
Activators (+): Calmodulin
Inhibitors (-): the C-terminal fragment of the enzyme, eEF-2K562-725, is able to inhibit the phosphorylation of eukaryotic elongation factor 2 by full-length enzyme in trans
Cloning: the C-terminal fragment of the enzyme, eEF-2K562 725, is expressed in Escherichia coli BL21(DE3) cells
Purification: HiTrap Q column chromatography, and Superdex 75 gel filtration
Names used: EEF-2K; eukaryotic elongation factor 2 kinase

Beretta, S.; Gritti, L.; Verpelli, C.; Sala, C. Eukaryotic elongation factor 2 kinase a pharmacological target to regulate protein translation dysfunction in neurological diseases (2020), Neuroscience, 445, 42-49 .
Organisms: Mus musculus
Protein: Eef2k (O08796)
Natural substrates and products: ATP + [eukaryotic elongation factor 2] -> ADP + [eukaryotic elongation factor 2] phosphate (the enzyme phosphorylates Thr56 of eukaryotic elongation factor 2)
Metals and ions: Ca2+ (dependent on); Zn2+ (a Zn2+ ion is required for activity)
Activators (+): Calmodulin
Function: malfunction (enzyme deficiency leads to impaired mGluR-long term potentiation, higher miniature inhibitory postsynaptic current frequency and amplitude in hippocampal granule cells, higher tonic inhibition measured in the in granule cells of the dentate gyrus, and impaired AMPAR-endocytosis following mGluR activation. The heterozygous deletion of the enzyme in mice models of Alzheimer's disease rescue cognitive, morphological and electrophysiological alterations associated to Alzheimer's disease)
Source tissue: hippocampus; neuron
Application: medicine (the enzyme is a valuable target in treating epilepsy, depression and major neurodegenerative diseases)
Names used: eEF2 kinase; eEF2K; eukaryotic elongation factor 2 kinase